Reaction: Bis-alpha-methylspermidine (MNXM167331) + H2O2 (MNXM732620) + 3-aminopropanal (MNXM736082) = Bis-alpha-methylspermine (MNXM167332) + O2 (MNXM735438) + H2O (WATER)
Not balanced or not checked.
Compounds:
- Bis-alpha-methylspermidine (MNXM167331; sabiorkM:22868)
- H2O2 (MNXM732620; chebi:16240), H2O2, charge 0, SMILES [H]OO[H]
- 3-aminopropanal (MNXM736082; chebi:58374), C3H8NO, charge 1, SMILES [NH3+]CCC=O
- Bis-alpha-methylspermine (MNXM167332; sabiorkM:22867)
- O2 (MNXM735438; chebi:15379), O2, charge 0, SMILES O=O
- H2O (WATER; mnx:WATER), H2O, charge 0, SMILES [H]O[H]

The same reaction in each source database:
- SABIO-RK: H2O + O2 + Bis-alpha-methylspermine = H2O2 + 3-Aminopropanal + Bis-alpha-methylspermidine

Names: spermine oxidase
EC numbers: 1.5.3; 1.5.3.16 (spermine oxidase)
Source identifiers: SABIO-RK 7753
MetaNetX MNXR133447
